Receptor: RHBDL2
Organism: Homo sapiens
Protein name: Rhomboid-related protein 2

Ligands in cell-cell communication lists:
- EFNB2 (Ephrin-B2): listed by CellTalkDB, Cellinker (via LIANA), EMBRACE (via LIANA), LIANA consensus, LRdb, NicheNet v2, OmniPath ligrecextra, Ramilowski 2015, connectomeDB2020, iTALK; plasma membrane ligand; literature supported; PMID 15047175
- EFNB3 (Ephrin-B3): listed by CellTalkDB, Cellinker (via LIANA), EMBRACE (via LIANA), LIANA consensus, LRdb, NicheNet v2, OmniPath ligrecextra, Ramilowski 2015, connectomeDB2020, iTALK; plasma membrane ligand; literature supported; PMID 15047175
- EGF (Pro-epidermal growth factor): listed by CellTalkDB, LIANA consensus; PMID 21494248